MNXR120533: benzaldehyde dehydrogenase (NADP(+))

Reaction: 3-hydroxy-4-methyl-benzoate (MNXM163182) + 2 H(+) (MNXM1) + NADPH (MNXM738702) = 3-hydroxy-4-methylbenzaldehyde (MNXM164231) + NADP(+) (MNXM5) + H2O (WATER)
Mass and charge balanced.
EC numbers: 1.2.1.7 (benzaldehyde dehydrogenase (NADP(+)))

The same reaction in each source database:
- MetaCyc RXN-16955: 3-hydroxy-4-methylbenzaldehyde + NADP+ + H2O => 3-hydroxy-4-methyl-benzoate + NADPH + 2 H+
- ModelSEED rxn43096: H2O + NADP + 3-hydroxy-4-methylbenzaldehyde = NADPH + 2 H+ + 3-hydroxy-4-methyl-benzoate
